PCP-pyrrole-2-carboxylate (cpd36965) in ModelSEED biochemistry

formula C19H29N4O9PR2S, charge 0; SMILES *[NH2+][C@@H](COP(=O)([O-])OCC(C)(C)[C@@H](O)C(=O)NCCC(=O)NCCSC(=O)c1ccc[nH]1)C(*)=O

Synonyms: a 1H-pyrrole-2-carbonyl-[peptidyl-carrier protein]

MetaCyc PCP-pyrrole-2-carboxylate

Formed in:
- 2 ETF-Oxidized + Peptidyl-Carrier-Protein-L-proline <=> H+ + 2 ETF-Reduced + PCP-pyrrole-2-carboxylate (rxn44710)
Consumed in:
- 2 O2 + 2 H+ + 2 Cl- + 2 FADH2 + PCP-pyrrole-2-carboxylate <=> 4 H2O + 2 FAD + (4,5-dichloro-1H-pyrrole-2-carbonyl)-[peptidyl-carrier protein] (rxn59870)